Candidate Homo sapiens genes, from OCR of the figure and alias matching: VEGFA, SRC, SPHK1, MTOR

Caption: Schematic diagram showing crosstalk of signaling pathways mediated by pro-angiogenesis factors during RA angiogenesis
Paper: Angiogenesis in rheumatoid Arthritis: Pathological characterization, pathogenic mechanisms, and nano-targeted therapeutic strategies. Fang Zhao, et al. Bioact Mater. 2025 Aug;50(NA). PMC12124647, F8
Pathway figure: Angiogenesis in rheumatoid Arthritis: Pathological characterization, pathogenic mechanisms, and nano-targeted therapeutic strategies
